Relations of Homo sapiens protoporphyrinogen(2-) in Recon X, through Pathway Commons
Pathway Commons derived these pairs by rule from the database's reactions. Any PMIDs belong to those reactions, and may not test the pair.

protoporphyrinogen(2-) is produced from coproporphyrinogen III(4-) [PMID 666752, 8159699, 8407975, 16176984, 16258391].
protoporphyrinogen(2-) is used to produce protoporphyrinate [PMID 8771201].